Ortholog: alpha-glucan, water dikinase
KEGG ortholog K08244
Symbol: R1
EC: 2.7.9.4

Functional classification
- KEGG Orthology (KO) > Not Included in Pathway or Brite > Unclassified: metabolism > Enzymes with EC numbers
- Enzymes > 2. Transferases > 2.7  Transferring phosphorus-containing groups > 2.7.9  Phosphotransferases with paired acceptors > 2.7.9.4  alpha-glucan, water dikinase

Genes in model organisms
- Arabidopsis thaliana (thale cress): SEX1, PWD
- Oryza sativa japonica (Japanese rice): 4341105

Cross-references
- GO: 0050521

References
- Ritte G et al. The starch-related R1 protein is an alpha -glucan, water dikinase. Proc Natl Acad Sci U S A 99:7166-71 (2002) doi:10.1073/pnas.062053099
